Pathway: L-arginine biosynthesis
Organism: Saccharolobus islandicus (strain L.S.2.15 / Lassen #1) (Sulfolobus islandicus)

Class: Amino-acid biosynthesis

Member: [LysW]-lysine/[LysW]-ornithine hydrolase, gene lysK (LS215_2143), UniProt C3MJ44, EC 3.5.1.130, 3.5.1.132
  [amino-group carrier protein]-C-terminal-gamma-(L-lysyl)-L-glutamate + H2O = [amino-group carrier protein]-C-terminal-L-glutamate + L-lysine [RHEA:48684]
  [amino-group carrier protein]-C-terminal-gamma-(L-ornithyl)-L-glutamate + H2O = [amino-group carrier protein]-C-terminal-L-glutamate + L-ornithine [RHEA:52676]
  Cofactors: Zn(2+), Co(2+)
  Location: Cytoplasm
  Function: Catalyzes the release of L-lysine from [LysW]-gamma-L-lysine and the release of L-ornithine from [LysW]-L-ornithine.
  Evidence for the pathway: by sequence model
Member: [LysW]-aminoadipate/[LysW]-glutamate kinase, gene lysZ (LS215_2148), UniProt C3MJ49, EC 2.7.2.17, 2.7.2.19
  [amino-group carrier protein]-C-terminal-N-(1,4-dicarboxybutan-1-yl)-L-glutamine + ATP = [amino-group carrier protein]-C-terminal-N-(1-carboxy-5-phosphooxy-5-oxopentan-1-yl)-L-glutamine + ADP [RHEA:41944]
  [amino-group carrier protein]-C-terminal-gamma-(L-glutamyl)-L-glutamate + ATP = [amino-group carrier protein]-C-terminal-gamma-(5-phospho-L-glutamyl)-L-glutamate + ADP [RHEA:52632]
  Location: Cytoplasm
  Function: Involved in both the arginine and lysine biosynthetic pathways. Phosphorylates the LysW-bound precursors glutamate (for arginine biosynthesis), respectively alpha-aminoadipate (for lysine biosynthesis).
  Evidence for the pathway: by sequence model

Sub-pathway: carbamoyl phosphate from bicarbonate
Step 1 of 1: Carbamoyl phosphate synthase large chain, gene carB (LS215_1601), UniProt C3MQE3, EC 6.3.4.16, 6.3.5.5
  hydrogencarbonate + L-glutamine + 2 ATP + H2O = carbamoyl phosphate + L-glutamate + 2 ADP + phosphate + 2 H(+) [RHEA:18633]
  hydrogencarbonate + NH4(+) + 2 ATP = carbamoyl phosphate + 2 ADP + phosphate + 2 H(+) [RHEA:18029]
  Cofactors: Mg(2+), Mn(2+)
  Function: Large subunit of the glutamine-dependent carbamoyl phosphate synthetase (CPSase). CPSase catalyzes the formation of carbamoyl phosphate from the ammonia moiety of glutamine, carbonate, and phosphate donated by ATP, constituting the first step of 2 biosynthetic pathways, one leading to arginine and/or urea and the other to pyrimidine nucleotides. The large subunit (synthetase) binds the substrates ammonia (free or transferred from glutamine from the small subunit), hydrogencarbonate and ATP and carries out an ATP-coupled ligase reaction, activating hydrogencarbonate by forming carboxy phosphate which reacts with ammonia to form carbamoyl phosphate.
  Evidence for the pathway: by sequence model
